# JARID2 (jumonji and AT-rich interaction domain containing 2)

Organism: Homo sapiens
Source: CollecTRI
Content: signed transcription factor to target gene interactions collected from curated and text-mined resources

Repressed targets (5):
- CCND1 (cyclin D1): ExTRI, NTNU curated; PMID 12852854, 19010785, 21447557
- EHMT2 (euchromatic histone lysine methyltransferase 2): GEREDB; PMID 19010785
- MYH6 (myosin heavy chain 6): ExTRI, GEREDB, TRRUST; PMID 15737621, 18805276
- MYOG (myogenin): SIGNOR; PMID 23435416
- NPPA (natriuretic peptide A): ExTRI, SIGNOR, TRRUST; PMID 15542826, 18805276

Targets with no sign in the literature, counted as activated by default (12):
- CDK4 (cyclin dependent kinase 4): ExTRI; PMID 21447557
- FLT1 (fms related receptor tyrosine kinase 1): ExTRI; PMID 23918400
- JARID2 (jumonji and AT-rich interaction domain containing 2): ExTRI; PMID 18805276
- KRT9 (keratin 9): ExTRI; PMID 19010785, 22110129
- MYH14 (myosin heavy chain 14): ExTRI, NTNU curated; PMID 15737621
- MYL1 (myosin light chain 1): ExTRI; PMID 23435416
- MYL7 (myosin light chain 7): GEREDB, TRRUST; PMID 18805276
- NOTCH1 (notch receptor 1): ExTRI; PMID 22110129
- PER2 (period circadian regulator 2): ExTRI; PMID 21960634
- PPP1CC (protein phosphatase 1 catalytic subunit gamma): ExTRI; PMID 19828821
- RB1 (RB transcriptional corepressor 1): ExTRI; PMID 15870077
- SETDB1 (SET domain bifurcated histone lysine methyltransferase 1): ExTRI; PMID 22110129
